# SLC19A1
Organism: Homo sapiens
Protein name: Reduced folate transporter

Ligands in cell-cell communication lists:
Folic acid: listed by MEBOCOST; metabolite transporter; PMID 28284395
Thiamine: listed by MEBOCOST; metabolite transporter; PMID 28284395, 32498429